PLD1
Class: enzyme
Family: Phosphatidylcholine-specific phospholipase D
Genes: human PLD1; mouse Pld1; rat Pld1

Ligands:
1. FIPI (inhibitor, inhibition; pIC50 8.0; human; PMID 19136975)
2. compound 69 [PMID: 19136975] (inhibitor, inhibition, selective; pIC50 7.3; human; PMID 19136975)

Rank order of potency: ADP-ribosylation factor 1, PIP2, RhoA, PKC evoked phosphorylation, RalA|Gβγ (Human)